Relations between molecules in a Homo sapiens pathway from NCI Pathway Interaction Database.
These relations were computed from reaction records, so a cited paper may support only one of the underlying steps.

Found in complexes with one another: ITGA6, ITGB4, LAMA1, LAMB1, LAMC1 [PMID 2649503, 7556090, 10671376, 10711425, 10811835, 11684709 and 5 more].
Found in complexes with one another: ITGA6, ITGB4, LAMA2, LAMB2, LAMC1 [PMID 10671376, 14681455, 17453709].
Found in complexes with one another: ITGA6, ITGB4, LAMA5, LAMB1, LAMC1 [PMID 7556090, 10671376, 14681455, 17453709].
Found in complexes with one another: ITGA6, ITGB4, LAMA3, LAMB3, LAMC2 [PMID 14681455, 17453709].
Found in complexes with one another: LAMA2, LAMB1 [PMID 14681455, 17453709].
Found in complexes with one another: LAMA5, LAMB2 [PMID 10671376, 14681455, 17453709].

Genes (11): ITGA6, ITGB4, LAMA1, LAMA2, LAMA3, LAMA5, LAMB1, LAMB2, LAMB3, LAMC1, LAMC2

Pathway: Alpha6 beta4 integrin-ligand interactions